p-carboxymethylphenyl 1,1-bis(3'-indolyl)-1-(p-carboxymethylphenyl)methane
Homo sapiens, Comparative Toxicogenomics Database, MeSH C000610380

P-carboxymethylphenyl 1,1-bis(3'-indolyl)-1-(p-carboxymethylphenyl)methane results in decreased expression of protein:
- BCL2, BIRC5, EGFR, IDH1, TXNDC5 (PMID 26035713)
- ITGB1 (PMID 26929200)

P-carboxymethylphenyl 1,1-bis(3'-indolyl)-1-(p-carboxymethylphenyl)methane results in decreased phosphorylation of protein:
- EIF4EBP1, MTOR, RPS6, RPS6KB1 (PMID 26035713)
- PTK2 (PMID 26929200)

P-carboxymethylphenyl 1,1-bis(3'-indolyl)-1-(p-carboxymethylphenyl)methane results in increased cleavage of protein:
- CASP3, CASP7, CASP8, PARP1 (PMID 26035713)

P-carboxymethylphenyl 1,1-bis(3'-indolyl)-1-(p-carboxymethylphenyl)methane results in increased expression of protein:
- ATF4, DDIT3, SESN2 (PMID 26035713)

P-carboxymethylphenyl 1,1-bis(3'-indolyl)-1-(p-carboxymethylphenyl)methane results in decreased expression of mRNA:
- ITGB1, ITGB3 (PMID 26929200)

P-carboxymethylphenyl 1,1-bis(3'-indolyl)-1-(p-carboxymethylphenyl)methane results in increased phosphorylation of protein:
- EIF2AK3 (PMID 26035713)

Interactions in context:
- p-carboxymethylphenyl 1,1-bis(3'-indolyl)-1-(p-carboxymethylphenyl)methane inhibits the reaction [TGFB1 protein promotes the reaction [NR4A1 protein binds to AXIN2 protein]] (PMID 26929200)
- ITGB1 protein results in increased susceptibility to p-carboxymethylphenyl 1,1-bis(3'-indolyl)-1-(p-carboxymethylphenyl)methane (PMID 26929200)
- NR4A1 protein results in increased susceptibility to p-carboxymethylphenyl 1,1-bis(3'-indolyl)-1-(p-carboxymethylphenyl)methane (PMID 26035713, 26929200)
- p-carboxymethylphenyl 1,1-bis(3'-indolyl)-1-(p-carboxymethylphenyl)methane inhibits the reaction [TGFB1 protein affects the localization of NR4A1 protein] (PMID 26929200)
- Glutathione inhibits the reaction [p-carboxymethylphenyl 1,1-bis(3'-indolyl)-1-(p-carboxymethylphenyl)methane results in increased expression of SESN2 protein] (PMID 26035713)

Effects on cell and tissue processes:
- p-carboxymethylphenyl 1,1-bis(3'-indolyl)-1-(p-carboxymethylphenyl)methane results in increased apoptotic process, in Kidney, Cell Line, Tumor (PMID 26035713)
- p-carboxymethylphenyl 1,1-bis(3'-indolyl)-1-(p-carboxymethylphenyl)methane inhibits the reaction [FN1 protein results in increased cell adhesion], in Breast, Cell Line, Tumor (PMID 26929200)
- p-carboxymethylphenyl 1,1-bis(3'-indolyl)-1-(p-carboxymethylphenyl)methane inhibits the reaction [FN1 protein results in increased cell adhesion], in MCF-7 Cells (PMID 26929200)
- ITGB1 protein affects the reaction [p-carboxymethylphenyl 1,1-bis(3'-indolyl)-1-(p-carboxymethylphenyl)methane results in decreased cell migration], in Breast, Cell Line, Tumor (PMID 26929200)
- NR4A1 protein affects the reaction [p-carboxymethylphenyl 1,1-bis(3'-indolyl)-1-(p-carboxymethylphenyl)methane results in decreased cell migration], in Breast, Cell Line, Tumor (PMID 26929200)
- p-carboxymethylphenyl 1,1-bis(3'-indolyl)-1-(p-carboxymethylphenyl)methane inhibits the reaction [TGFB1 protein results in increased cell migration], in Breast, Cell Line, Tumor (PMID 26929200)
- p-carboxymethylphenyl 1,1-bis(3'-indolyl)-1-(p-carboxymethylphenyl)methane results in decreased cell migration, in Breast, Cell Line, Tumor (PMID 26929200)
- NR4A1 protein affects the reaction [p-carboxymethylphenyl 1,1-bis(3'-indolyl)-1-(p-carboxymethylphenyl)methane results in decreased cell population proliferation], in Kidney, Cell Line, Tumor (PMID 26035713)
- p-carboxymethylphenyl 1,1-bis(3'-indolyl)-1-(p-carboxymethylphenyl)methane results in decreased cell population proliferation, in Kidney, Cell Line, Tumor (PMID 26035713)
